# KURIHARA_RDR2-1_UP

Organism: Arabidopsis thaliana
Source: PlantGSEA

Upregulated in rdr2-1. (Table S2 PubmedID:18805399)

Genes (66):
- AFR (Galactose oxidase/kelch repeat superfamily protein)
- FLOT1 (SPFH/Band 7/PHB domain-containing membrane-associated protein family)
- AT1G67105 (ncRNA)
- AT2G38240 (2-oxoglutarate (2OG) and Fe(II)-dependent oxygenase superfamily protein)
- AT3G28899 (uncharacterized protein)
- PCR1 (PLANT CADMIUM RESISTANCE 1)
- BGLU28 (beta glucosidase 28)
- SUC5 (Major facilitator superfamily protein)
- AT1G33840 (LURP-one-like protein (DUF567))
- cPT4 (Undecaprenyl pyrophosphate synthetase family protein)
- ANK (ankyrin)
- CIPK7 (CBL-interacting protein kinase 7)
- F3H (flavanone 3-hydroxylase)
- CYP71B13 (cytochrome P450, family 71, subfamily B, polypeptide 13)
- AO (L-aspartate oxidase)
- UMAMIT11 (nodulin MtN21 /EamA-like transporter family protein)
- GH9B8 (glycosyl hydrolase 9B8)
- AT5G24240 (phosphatidylinositol 4-kinase gamma-like protein)
- FMO GS-OX2 (flavin-monooxygenase glucosinolate S-oxygenase 2)
- AIG1 (P-loop containing nucleoside triphosphate hydrolases superfamily protein)
- ELIP2 (Chlorophyll A-B binding family protein)
- HSP90.1 (heat shock-like protein)
- ACS11 (1-aminocyclopropane-1-carboxylate synthase 11)
- LDOX (leucoanthocyanidin dioxygenase)
- CKX7 (cytokinin oxidase 7)
- MRU1 (mto 1 responding up 1)
- SQP1 (FAD/NAD(P)-binding oxidoreductase family protein)
- FTM1 (Plant stearoyl-acyl-carrier-protein desaturase family protein)
- AT4G10500 (2-oxoglutarate (2OG) and Fe(II)-dependent oxygenase superfamily protein)
- AT5G10040 (uncharacterized protein)
- AT1G65870 (Disease resistance-responsive (dirigent-like protein) family protein)
- CCA1 (circadian clock associated 1)
- JAL23 (jacalin-related lectin 23)
- CYP72A8 (cytochrome P450, family 72, subfamily A, polypeptide 8)
- AT4G15430 (ERD (early-responsive to dehydration stress) family protein)
- AT1G65490 (uncharacterized protein)
- ACD6 (ankyrin repeat family protein)
- FRO2 (ferric reduction oxidase 2)
- AT1G21140 (Vacuolar iron transporter (VIT) family protein)
- AT3G47030 (F-box and associated interaction domains-containing protein)
- AT4G21930 (senescence regulator (Protein of unknown function, DUF584))
- CSLB03 (cellulose synthase-like B3)
- AT3G29639 (uncharacterized protein)
- CT-BMY (chloroplast beta-amylase)
- SAG13 (senescence-associated gene 13)
- RVE8 (Homeodomain-like superfamily protein)
- TT4 (Chalcone and stilbene synthase family protein)
- AT3G60960 (Tetratricopeptide repeat (TPR)-like superfamily protein)
- NATA1 (Acyl-CoA N-acyltransferases (NAT) superfamily protein)
- CLC-B (chloride channel B)
- AT5G52070 (Agenet domain-containing protein)
- SDC (ascorbic acid mannose pathway regulator, putative (DUF295))
- LHY (Homeodomain-like superfamily protein)
- SHM7 (serine hydroxymethyltransferase 7)
- PBS3 (Auxin-responsive GH3 family protein)
- WAK1 (cell wall-associated kinase)
- AT5G10770 (Eukaryotic aspartyl protease family protein)
- QQS (qua-quine starch)
- AT5G42760 (Leucine carboxyl methyltransferase)
- HYH (HY5-homolog)
- ZIP11 (zinc transporter 11 precursor)
- AT1G60110 (Mannose-binding lectin superfamily protein)
- BGL2 (beta-1,3-glucanase 2)
- AT5G38005 (ncRNA)
- AT3G28270 (transmembrane protein, putative (DUF677))
- PR1 (pathogenesis-related protein 1)

Collection: Literature
